Schematic representation of the major intracellular signaling pathway of angiotensin type-2 receptors (AT2Rs)
AT2 RECEPTORS: BENEFICIAL COUNTER-REGULATORY ROLE IN CARDIOVASCULAR AND RENAL FUNCTION. Shetal H. Padia, et al. Pflugers Arch. ;465(1):99-110. PMC3548020, Figure 1

Schematic representation of the major intracellular signaling pathway of angiotensin type-2 receptors (AT2Rs). MAP = mitogen-activated protein; ERK = extracellular-regulated kinase; AT1R = angiotensin type-1 receptor.

Possible Homo sapiens genes, matched automatically to the figure's text: MAPK3, ATR, MAPK1, AR
